Protein complexes predicted from mass spectrometry experiments, hu.MAP 3.0, confidence level 5 of 6 (1 is the highest)
Organism: Homo sapiens
Each line gives the genes, then the name.

A6NMB1, CD72, TRUB1, MTFMT, SIGLEC10 -> Complex 10996.1
MAPK11, MAPK14, MAPKAPK3, MKNK1, DUSP16, MKNK2 -> Complex 10997.1
TGOLN2, ARF6, MUC20 -> Complex 10998.1
SFPQ, NONO, DDX42, PSPC1, IFI27L1, ORC6 -> Complex 10999.1
ACBD3, LIME1, CALHM2 -> Complex 11000.1
UGP2, CALR3, Q9BXT5 -> Complex 11001.1
ZXDB, FBXO38, TTC9C, FBH1, ARB2A -> Complex 11002.1
MYH7B, AP4M1, PDE4B, CLEC4G, TEPSIN, DISC1, AP4E1, AP4S1, AP4B1 -> Complex 11003.1
TLCD2, SLC9A6, SLC9A7 -> Complex 11004.1
SH2B2, RBM15B, ZHX1 -> Complex 11005.1
INSR, IGF1R, HSD11B1, DNASE1L1, ADAMTS14, PLXND1 -> Complex 11006.1
IVL, S100A11, FABP5, YOD1 -> Complex 11007.1
NUAK1, GDF5, TMEM102, RAB3IL1, RAB3IP, SNRK -> Complex 11008.1
CUTA, CBL, SHB, RFLNB, ALMS1, FBLIM1 -> Complex 11009.1
HOGA1, TRIB1, FNDC11, MALT1 -> Complex 11010.1
NUDT21, CRTAP, CPSF6, KIAA1217, P3H2, CPSF7 -> Complex 11011.1
PLK1, BORA, BICD2 -> Complex 11012.1
SOWAHB, RHOD, DIAPH1, DIAPH2, DCAF7, SOWAHA, SOWAHC, ZNF503, HIPK2, C16orf95, ZNF703 -> Complex 11013.1
NMT2, NMT1, MARCKSL1, CIMAP1D, LRATD2, AIFM3 -> Complex 11014.1
ZXDB, FBXO38, FBXL14, TTC9C, FBH1, ARB2A, SUGT1 -> Complex 11015.1
GPX1, DUSP3, C6orf120, ADAM2 -> Complex 11016.1
RTL6, NPM2, GOPC, BATF3, FKBP11, ZNF451 -> Complex 11017.1
SUPT5H, MYZAP, GTF2F2, GTF2F1, POLR2G, SUPT4H1, ELOA, CDC73, CTR9, TTC33, PAF1, LEO1, PHF3, IWS1, SKIC8 -> Complex 11018.1
USP12, TSPYL6, KDM5B -> Complex 11019.1
TIMP3, PDGFRL, SEL1L -> Complex 11020.1
RIOK3, KIF1C, NEMF, DNAJC8, HDGF, MFAP1, RBM6, RBM10, HDGFL2, AGGF1, PRPF38A, PPIL4, PCNP, CCDC124, RBM17, TRIR, NSRP1, SCAF8 -> Complex 11021.1
IGSF3, LARGE1, GAA, MANEAL -> Complex 11022.1
PARN, GALC, BYSL, TRMT11, TRMT112 -> Complex 11023.1
SEL1L3, GPX8, ATP13A2 -> Complex 11024.1
TARBP1, BLTP3A, PNPLA8, INTS7 -> Complex 11025.1
SYNCRIP, KHDRBS3, RBM3, CIRBP, ANGEL2, NAA40, LSM14A, PRMT1, PRMT8, KLF13 -> Complex 11026.1
LRIG2, ACSM3, LRIG3, LRIG1, SPSB2, TLR10 -> Complex 11027.1
TTC4, ZNF532, MTRF1L -> Complex 11028.1
WHR1, MFAP5, NEO1, ASB3 -> Complex 11029.1
HSPA9, GPBP1, PALLD, RTF1, DENND2D, GRPEL1 -> Complex 11030.1
DSC2, PTK7, CANT1, CELSR1 -> Complex 11031.1
CASC3, PABPC4L, ELAVL2, ELAVL3, RBM45, PUM2, PAIP2, APOBEC3B, PAIP2B -> Complex 11032.1
INPPL1, RLBP1, RRM1, RRM2, FBXO48, RTL10, RRM2B -> Complex 11033.1
HNRNPH1, HNRNPF, HNRNPH2, TARDBP, NAGK -> Complex 11034.1
CHRNB4, GTF2I, TIGD6 -> Complex 11035.1
